# Signaling by Orexin
Organism: Homo sapiens
Source: CellPhoneDB v5

Ligand -> receptor pairs (+ joins subunits):
- HCRT -> HCRTR1 (ligand-receptor)
- HCRT -> HCRTR2 (ligand-receptor)

Ligand-side genes: HCRT (Hypocretin neuropeptide precursor)
Receptor genes: HCRTR1 (Orexin/Hypocretin receptor type 1); HCRTR2 (Orexin receptor type 2)